Regulon: yybP-ykoY regulon
Species: Clostridium perfringens ATCC 13124
Database: RegPrecise 3
Regulator family: RF00080
Regulog: yybP-ykoY - Clostridiaceae
Regulator type: RNA regulatory element
Size: 2 genes in 2 operons
Method: comparative genomics reconstruction; positions are relative to the first gene's start codon

Regulated operons:
- COG1971. Element: GTTTCCATATGAGGG... at -166 (score 54.1). Genes: COG1971 (CPF_0516): Putative membrane protein, COG1971.
- atcL. Element: CTATTGTGTTAAGAG... at -245 (score 42.6). Genes: atcL (CPF_0317): Calcium-transporting ATPase (EC 3.6.3.8).
